Organism: Francisella tularensis subsp. tularensis (strain WY96-3418)

Sub-pathway: glycine from L-threonine
Step 1 of 2: L-threonine 3-dehydrogenase, gene tdh (FTW_1528), UniProt A4IZ92, EC 1.1.1.103
  L-threonine + NAD(+) = (2S)-2-amino-3-oxobutanoate + NADH + H(+) [RHEA:13161]
  Cofactors: Zn(2+)
  Location: Cytoplasm
  Evidence for the pathway: by sequence model

Pathway: L-threonine degradation via oxydo-reductase pathway (amino-acid degradation) in Francisella tularensis subsp. tularensis (strain WY96-3418).
